“Confidence view” of the protein-protein interaction network on String.The thickness of the blue line between 2 nodes indicates the level of confidence of association between these 2
Integrative Analysis of the Genes Induced by the Intestine Microbiota of Infant Born to Term and Breastfed. Badreddine Nouadi, et al. Bioinform Biol Insights. 2020;14:1177932220906168. PMC7218278, F1

“Confidence view” of the protein-protein interaction network on String.The thickness of the blue line between 2 nodes indicates the level of confidence of association between these 2. The greater the thickness, the higher the level of confidence. The confidence score for each interaction indicates the prediction of a link between 2 nodes in the same metabolic pathway at the level of the KEGG database. The size differs between proteins of which the 3-dimensional structure (large sized) is known. Nodes whose 3-dimensional structure is not yet available are small sized.

Text mining of the figure suggests these Homo sapiens genes: AOC3, ESRRA, TYROBP, LCP2, LCP1, CEBPB, PPARG, IL33, RAP2A, REL, BPIFB2, SOCS3, CFLAR, SP3, CERS2
